Rnf31: innate immunity interactions
Curated in InnateDB. Organism: Mus musculus.

- Htra2, Diablo and Rnf31 physically associate with Cd40 (physical association). anti bait coimmunoprecipitation, B cell, B-lymphoma cell line, PMID 20614026